Organism: Mesorhizobium japonicum (strain LMG 29417 / CECT 9101 / MAFF 303099) (Mesorhizobium loti (strain MAFF 303099))

Sub-pathway: AMP from IMP
Step 1 of 2: Adenylosuccinate synthetase, gene purA (mll3873), UniProt Q98F97, EC 6.3.4.4
  IMP + L-aspartate + GTP = N(6)-(1,2-dicarboxyethyl)-AMP + GDP + phosphate + 2 H(+) [RHEA:15753]
  Cofactors: Mg(2+)
  Location: Cytoplasm
  Evidence for the pathway: by sequence model

Pathway: AMP biosynthesis via de novo pathway (purine metabolism) in Mesorhizobium japonicum (strain LMG 29417 / CECT 9101 / MAFF 303099) (Mesorhizobium loti (strain MAFF 303099)).
